beta-Alanine metabolism in an unnamed organism
Subsystem of iKS1317 (BioModels BIOMD0000001087), a genome-scale metabolic model of an unnamed organism. It holds 9 reactions and 23 genes.
The model assigns no subsystems; reactions are grouped by the KEGG pathway of their KEGG reaction, so a group may be only a fragment of its pathway.

- 4-Aminobutanal + H2O + NAD+ => 4-Aminobutanoate + 2 H+ + NADH in the cytoplasm. Aminobutyraldehyde dehydrogenase (EC 1.2.1.3), encoded by SCI30A.27c [SCO1706] or SCE9.27c [SCO3420] or SCK13.05c [SCO4913] or SC5H4.03 [SCO5679].
- L-Aspartate + H+ => beta-Alanine + CO2 in the cytoplasm. aspartate 1-decarboxylase (EC 4.1.1.11, 4.1.1.15), encoded by SCO0978 or SCO3416.
- 2-Oxoglutarate + beta-Alanine <=> L-Glutamate + Malonate semialdehyde in the cytoplasm. 3-Aminopropanoate:2-oxoglutarate aminotransferase (EC 2.6.1.19, 2.6.1.55), encoded by gabT [SCO5676] or SCO6412 or SCO7034 or SC66T3.33 [SCO3622].
- CoA + Malonate semialdehyde + NAD+ => Acetyl-CoA + CO2 + NADH in the cytoplasm. methylmalonate-semialdehyde dehydrogenase (malonic semialdehyde) (EC 1.2.1.27), encoded by SCO2726.
- H2O + Malonate semialdehyde + NAD+ => 2 H+ + Malonate + NADH in the cytoplasm. malonate-semialdehyde dehydrogenase (EC 1.2.1.15), no gene assigned.
- beta-Alanine + ATP + (R)-Pantoate => AMP + H+ + (R)-Pantothenate + Diphosphate in the cytoplasm. pantothenate synthase (EC 6.3.2.1), encoded by panC [SCO3383].
- S-Adenosylmethioninamine + Spermidine => 5-Methylthioadenosine + H+ + Spermine in the cytoplasm. spermine synthase (EC 2.5.1.16), encoded by SCH10.33c [SCO3655] or SCC24.26c [SCO2455].
- FAD + Propanoyl-CoA => FADH2 + Acryloyl-CoA in the cytoplasm. Butyryl-CoA dehydrogenase (EC 1.3.8.7), encoded by SCI30A.11 [SCO1690] or SCO2774 or SCO6787.
- H2O + Acryloyl-CoA => 3-Hydroxypropanoyl coenzymeA in the cytoplasm. enoyl-CoA hydratase (EC 4.2.1.17), encoded by SCF41.23 [SCO0364] or SCK13.22 [SCO4930] or SCO6948 or StBAC16H6.14 [SCO5979] or SCD10.16 [SCO4384] or SC5F2A.15 [SCO6732].

Genes: gabT, SCO6412, SCO7034, SC66T3.33, SCI30A.27c, SCE9.27c, SCK13.05c, SC5H4.03, SCO0978, SCO3416, panC, SCH10.33c, SCC24.26c, SCO2726, SCI30A.11, SCO2774, SCO6787, SCF41.23, SCK13.22, SCO6948, StBAC16H6.14, SCD10.16, SC5F2A.15